cyclobis-(1→6)-α-nigerosyl degradation

Organisms with evidence: Kribbella flavida
Source: MetaCyc
The source copy stores no step order; order and directions below are inferred from shared metabolites.

Steps:
1. cyclobis-(1→6)-α-nigerosyl + H2O => α-isomaltosyl-(1→3)-isomaltose (RXN-18149)
   enzyme: 1,3-alpha-isomaltosidase [Kribbella flavida], encoded by Kfla_1895
2. α-isomaltosyl-(1→3)-isomaltose + H2O => 2 isomaltose (RXN-18151)
   enzyme: 1,3-alpha-isomaltosidase [Kribbella flavida], encoded by Kfla_1895
3. isomaltose + H2O => β-D-glucopyranose + D-glucopyranose (EC 3.2.1.205; RXN-18147)
   enzyme: isomaltose glucohydrolase [Kribbella flavida], encoded by Kfla_1896

Genes (2): Kfla_1895, Kfla_1896

Identifier: PWY-7828
Synonyms: cyclobis-(1→6)-α-nigerosyl degradation
Pathway class: Polysaccharide Degradation
Expected taxonomic range: Bacteria
